MNXR146035: 1-phosphatidylinositol-5-phosphate 4-kinase

Reaction: H(+) (MNXM1) + ATP (MNXM3) + 1-Phosphatidyl-1D-myo-inositol 3-phosphate (MNXM726041) = ADP (MNXM40333) + 1-Phosphatidyl-D-myo-inositol 4,5-bisphosphate (MNXM732417)
Mass and charge balanced.
Compounds:
- H(+) (MNXM1; mnx:PROTON), H, charge 1, SMILES [H+]
- ATP (MNXM3; chebi:30616), C10H12N5O13P3, charge -4, SMILES NC1=NC=NC2=C1N=CN2[C@@H]1O[C@H](COP(=O)([O-])OP(=O)([O-])OP(=O)([O-])[O-])[C@@H](O)[C@H]1O
- 1-Phosphatidyl-1D-myo-inositol 3-phosphate (MNXM726041; sabiorkM:7392), C11H18O16P2*2, charge 0, SMILES [*]C(=O)OCC(COP(=O)(O)OC1C(O)C(O)C(O)C(OP(=O)(O)O)C1O)OC([*])=O
- ADP (MNXM40333; chebi:456216), C10H12N5O10P2, charge -3, SMILES NC1=NC=NC2=C1N=CN2[C@@H]1O[C@H](COP(=O)([O-])OP(=O)([O-])[O-])[C@@H](O)[C@H]1O
- 1-Phosphatidyl-D-myo-inositol 4,5-bisphosphate (MNXM732417; sabiorkM:7456), C11H19O19P3*2, charge 0, SMILES [*]C(=O)OCC(COP(=O)(O)OC1C(O)C(O)C(OP(=O)(O)O)C(OP(=O)(O)O)C1O)OC([*])=O
EC numbers: 2.7.1.149 (1-phosphatidylinositol-5-phosphate 4-kinase); 2.7.1.68 (1-phosphatidylinositol-4-phosphate 5-kinase)

The same reaction in each source database:
- SABIO-RK 10297: ATP + 1-Phosphatidyl-1D-myo-inositol 3-phosphate = ADP + 1-Phosphatidyl-1D-myo-inositol 3,4-bisphosphate
- SABIO-RK 5394: ATP + 1-Phosphatidyl-1D-myo-inositol 5-phosphate = ADP + 1-Phosphatidyl-D-myo-inositol 4,5-bisphosphate
